Relations of Homo sapiens ZDHHC13 in Comparative Toxicogenomics Database, through Pathway Commons
This database curates links between chemicals and genes. Its gene-to-gene pairs are inferred by rule, often only because both genes are linked to the same chemical, so the cited papers may not show a direct effect.

ZDHHC13 has its expression controlled by NOG [PMID 27188386]; PPARA [PMID 19710929].
ZDHHC13 is affected by (-)-epigallocatechin 3-gallate [PMID 22079256]; CGP 52608 [PMID 28238834]; Delta(9)-tetrahydrocannabinol [PMID 29691375]; Lactic Acid [PMID 30851411]; aristolochic acid A [PMID 33212167]; benzo[a]pyrene [PMID 27901495]; cisplatin [PMID 27594783]; cobalt dichloride [PMID 19320972]; cyclosporin A [PMID 27989131]; dicrotophos [PMID 28302478]; disodium selenite [PMID 18175754]; dorsomorphin [PMID 27188386]; mercury dibromide [PMID 26272509, 27188386]; methylmercury chloride [PMID 28001369]; nickel atom [PMID 23195993]; p-chloromercuribenzoic acid [PMID 26272509, 27188386]; phenylmercury acetate [PMID 26272509, 27188386]; pirinixic acid [PMID 19710929]; polychlorobiphenyl [PMID 21334430]; potassium chromate [PMID 22079256]; silicon dioxide [PMID 23806026]; sunitinib [PMID 31533062]; urethane [PMID 28818685].
ZDHHC13 is in a complex with RORA.